Regulator: ZSCAN18 (zinc finger and SCAN domain containing 18)
Species: Homo sapiens
Database: CollecTRI2
Regulator class: DNA-binding transcription factor
Content: signed links from curated resources and from text mining of abstracts (ExTRI2); counts in brackets are statements of an increase or a decrease

Repressed targets (7):
- SOX2 (SRY-box transcription factor 2): ExTRI2; PMID 37389038
- TSC1 (TSC complex subunit 1): ExTRI2; PMID 37223020
- CTNNB1 (catenin beta 1): ExTRI2; PMID 37223020
- POU5F1 (POU class 5 homeobox 1): ExTRI2; PMID 37389038
- BCL9 (BCL9 transcription coactivator): ExTRI2; PMID 37223020
- PFKP (phosphofructokinase, platelet): ExTRI2; PMID 37223020
- GLI1 (GLI family zinc finger 1): ExTRI2; PMID 37389038

Targets with no sign in the literature, given a positive sign by the database's default rules (7):
- CDKN2A (cyclin dependent kinase inhibitor 2A): HTRI; PMID 19340300
- HSPBP1 (HSPA (Hsp70) binding protein 1): ExTRI2; PMID 37223020
- KAT6A (lysine acetyltransferase 6A): ExTRI2; PMID 37223020
- KDM1A (lysine demethylase 1A): ExTRI2; PMID 37223020
- KDM6B (lysine demethylase 6B): ExTRI2; PMID 37223020
- KMT2D (lysine methyltransferase 2D): ExTRI2; PMID 37223020
- TP53INP2 (tumor protein p53 inducible nuclear protein 2): ExTRI2; PMID 36650573
